Organism: Rattus norvegicus
Source: PhosphoSitePlus kinase-substrate dataset
Notation: residue and position, then seven residues on each side, with modifiable residues in lower case

Substrates (1):
- Map2k1 (mitogen activated protein kinase kinase 1): S218 VsGQLIDsMANsFVG in Pkinase (in vitro); S222 LIDsMANsFVGTRSY in Pkinase (in vitro)

Kinase: Braf (B-Raf proto-oncogene, serine/threonine kinase)
